Reaction: 1-9-octadecenoyl-2-5,8,11,14,17-eicosapentaenoyl-sn-glycerol-3-phosphate + CoA = (5Z,8Z,11Z,14Z,17Z)-eicosapentaenoyl-CoA + 1-octadec-9-enoyl-sn-glycerol 3-phosphate
Not balanced or not checked.
Compounds:
- 1-9-octadecenoyl-2-5,8,11,14,17-eicosapentaenoyl-sn-glycerol-3-phosphate (MNXM1093559; biggM:pa1819Z205n3)
- CoA (MNXM727276; chebi:57287), C21H32N7O16P3S, charge -4, SMILES CC(C)(COP(=O)([O-])OP(=O)([O-])OC[C@H]1O[C@@H](N2C=NC3=C2N=CN=C3N)[C@H](O)[C@@H]1OP(=O)([O-])[O-])[C@@H](O)C(=O)NCCC(=O)NCCS
- (5Z,8Z,11Z,14Z,17Z)-eicosapentaenoyl-CoA (MNXM1105681; chebi:73862), C41H60N7O17P3S, charge -4, SMILES CC/C=C\C/C=C\C/C=C\C/C=C\C/C=C\CCCC(=O)SCCNC(=O)CCNC(=O)[C@H](O)C(C)(C)COP(=O)([O-])OP(=O)([O-])OC[C@H]1O[C@@H](N2C=NC3=C2N=CN=C3N)[C@H](O)[C@@H]1OP(=O)([O-])[O-]
- 1-octadec-9-enoyl-sn-glycerol 3-phosphate (MNXM145555; biggM:1odec9eg3p)

The same reaction in each source database:
- BiGG: Coenzyme A + 1-9-octadecenoyl-2-5,8,11,14,17-eicosapentaenoyl-sn-glycerol-3-phosphate = 1-octadec-9-enoyl-sn-glycerol 3-phosphate + Timnodonyl coenzyme A

Names: 1-9-Octadecenoyl-sn-glycerol-3-phosphate O-acyltransferase (C20:5(5Z,8Z,11Z,14Z,17Z)) (CoA Substrate)

Source identifiers: BiGG AGPATCOA_OLE_EPA_c
MetaNetX MNXR154488
